A drug

Properties:
  Formula: C9H5Br2NO
  Exact mass: 300.8738
  Mol weight: 302.95

Efficacy:
  Amebicide, Antiprotozoal

The drug described above: Broxyquinoline (INN)
KEGG drug D07109
Also called: Starogyn (TN)

Classification:
  Anatomical Therapeutic Chemical (ATC) classification > A ALIMENTARY TRACT AND METABOLISM > A07 ANTIDIARRHEALS, INTESTINAL ANTIINFLAMMATORY/ANTIINFECTIVE AGENTS > A07A INTESTINAL ANTIINFECTIVES > A07AX Other intestinal antiinfectives > A07AX01 Broxyquinoline
  Anatomical Therapeutic Chemical (ATC) classification > G GENITO URINARY SYSTEM AND SEX HORMONES > G01 GYNECOLOGICAL ANTIINFECTIVES AND ANTISEPTICS > G01A ANTIINFECTIVES AND ANTISEPTICS, EXCL. COMBINATIONS WITH CORTICOSTEROIDS > G01AC Quinoline derivatives > G01AC06 Broxyquinoline
  Anatomical Therapeutic Chemical (ATC) classification > P ANTIPARASITIC PRODUCTS, INSECTICIDES AND REPELLENTS > P01 ANTIPROTOZOALS > P01A AGENTS AGAINST AMOEBIASIS AND OTHER PROTOZOAL DISEASES > P01AA Hydroxyquinoline derivatives > P01AA01 Broxyquinoline
  Antimicrobials > Antiparasitics > Agents against Amebiasis and other antiprotozoals > Hydroxyquinoline derivatives

Comment:
  Quinoline derivative
  ATC code: A07AX01 G01AC06 P01AA01

Cross-references:
  CAS: 521-74-4
  PubChem: 51091449
  LigandBox: D07109
  NIKKAJI: J6.615J
